MNXR197954: tabersonine 16-hydroxylase

Reaction: 16-hydroxytabersonine (MNXM1371328) + NADP(+) (MNXM5) + H2O (WATER) = H(+) (MNXM1) + (-)-tabersonine (MNXM728250) + O2 (MNXM735438) + NADPH (MNXM738702)
Mass and charge balanced.
EC numbers: 1.14.14.103 (tabersonine 16-hydroxylase)

The same reaction in each source database:
- SABIO-RK 5444: H+ + NADPH + O2 + Tabersonine = H2O + NADP+ + 16-Hydroxytabersonine
